MNXR148688: 3,7-dimethylocta-1,6-dien-3-ol,hydrogen-donor:oxygen oxidoreductase (8-hydroxylating)

Reaction: linalool (MNXM1483) + a reduced flavin (MNXM728238) + O2 (MNXM735438) = (6E)-8-hydroxylinalool (MNXM1963) + an oxidized flavin (MNXM729100) + H2O (WATER)
Not balanced or not checked.
Compounds:
- linalool (MNXM1483; chebi:17580), C10H18O, charge 0, SMILES C=CC(C)(O)CCC=C(C)C
- a reduced flavin (MNXM728238; chebi:62787), C12H11N4O2*, charge 0, SMILES [*]N1C2=CC(C)=C(C)C=C2NC2=C1NC(=O)NC2=O
- O2 (MNXM735438; chebi:15379), O2, charge 0, SMILES O=O
- (6E)-8-hydroxylinalool (MNXM1963; chebi:15662), C10H18O2, charge 0, SMILES C=CC(C)(O)CC/C=C(\C)CO
- an oxidized flavin (MNXM729100; chebi:60531), C12H8N4O2*, charge -1, SMILES [*]N1C2=CC(C)=C(C)C=C2N=C2C(=O)[N-]C(=O)N=C21
- H2O (WATER; mnx:WATER), H2O, charge 0, SMILES [H]O[H]

The same reaction in each source database:
- MetaCyc LINALOOL-8-MONOOXYGENASE-RXN (3,7-dimethylocta-1,6-dien-3-ol,hydrogen-donor:oxygen oxidoreductase (8-hydroxylating)): (RS)-linalool + a reduced [NADPH-hemoprotein reductase] + dioxygen => (6E)-8-hydroxylinalool + an oxidized [NADPH-hemoprotein reductase] + H2O
